MTR (Homo sapiens): relations recorded in Comparative Toxicogenomics Database
Gene-to-gene relations here were derived automatically, often by joining two papers through a shared chemical. They need not mean that one gene acts on the other.

MTR catalyses a step that follows the step catalysed by ABCC1 [PMID 15753437, 27297967]; ABCC2 [PMID 15753437, 15864128]; ABCC4 [PMID 15753437, 21483698]; ABCG2 [PMID 15753437, 17032904, 18829547, 19232821, 21971989]; SLC19A1 [PMID 7852378, 8968736, 8968737, 9013615, 10347183, 11375437 and 3 more]; SLC22A6 [PMID 15753437, 16098483, 27377006, 28890383]; SLC22A7 [PMID 12065749, 15753437, 15901346]; SLC22A8 [PMID 15753437, 16098483, 27377006, 28890383, 35019195]; SLC46A1 [PMID 15753437, 21879757]; SLCO1A2 [PMID 15753437, 16702441].
MTR catalyses a step that precedes the step catalysed by ABCC4 [PMID 24870404, 27659809, 28889078]; GSTT1 [PMID 17431481, 28889078].
MTR changes the state of APP [PMID 21440049, 28889078]; CASP6 [PMID 21912678, 28889078]; PTK2 [PMID 15276415, 19465042, 23994116, 28889078].
MTR controls consumption of Arsenic [PMID 28889078]; homocysteine [PMID 20532609]; methotrexate [PMID 15753437].
MTR controls production of dimethylarsinic acid [PMID 28889078].
MTR has its expression controlled by PPARA [PMID 19710929].
MTR has its state changed by AHCY [PMID 17477549, 18487201]; ALDH1L1 [PMID 16627483, 17477549]; AQP7 [PMID 11972053, 32406909]; AQP9 [PMID 11972053, 19341753, 32406909]; AS3MT [PMID 28537708, 32406909]; CTSL [PMID 23968587, 32406909]; CXCL8 [PMID 25435355, 28238931]; DDC [PMID 11445284, 17477549]; FOLR1 [PMID 17473184, 17477549]; FUT2 [PMID 17477549, 18776911]; GH1 [PMID 17311540, 17324600, 17477549]; GSTO1 [PMID 16930657, 32406909]; HSPA1A [PMID 25435355, 31730894]; MTHFR [PMID 7647779, 9719624, 17477549, 19646848]; PNP [PMID 12928150, 19248796, 32406909]; SLCO1B1 [PMID 16479312, 32406909].
MTR is affected by 17beta-estradiol [PMID 20823114, 31614463, 32145629]; 2-(2-amino-3-methoxyphenyl)chromen-4-one [PMID 14745455]; 5,6,7,8-tetrahydrofolic acid [PMID 16598758]; 5-methyltetrahydrofolic acid; Aluminum [PMID 14745455, 26989453]; Arsenic [PMID 26989453]; Arsenic Trioxide [PMID 15894607]; CGP 52608 [PMID 28238834]; Copper [PMID 14745455]; D-penicillamine [PMID 14745455]; LY294002 [PMID 14745455]; Mercury [PMID 14745455, 26989453]; N(alpha)-methyl-L-tryptophan [PMID 31054353]; S-Adenosyl-L-methionine [PMID 26989453]; S-butyl-DL-homocysteine (S,R)-sulfoximine [PMID 26989453]; acrylamide [PMID 32763439]; all-trans-retinoic acid [PMID 33167477]; aristolochic acid A [PMID 33212167]; arsenite(3-) [PMID 32406909]; benzo[a]pyrene [PMID 20064835, 25435355, 27901495]; benzo[a]pyrene diol epoxide I [PMID 26238291]; bisphenol A [PMID 33376534]; bucladesine [PMID 20823114]; butanal [PMID 26079696]; cisplatin [PMID 27392435].
MTR is affected by cobalt dichloride [PMID 19320972]; copper(II) sulfate [PMID 19549813]; cyanocob(III)alamin [PMID 17982279, 18472229]; cyclosporin A [PMID 25562108]; dinitrogen oxide [PMID 18472229]; dopamine [PMID 14745455]; ethanol [PMID 14745455]; folic acid [PMID 17311948]; formaldehyde [PMID 23649840]; glutathione [PMID 26989453]; glutathionylcobalamin [PMID 26989453]; homocysteine; hydroxocobalamin [PMID 26989453]; hypoxanthine [PMID 16598758]; ivermectin [PMID 32959892]; lead(0) [PMID 14745455, 26989453]; medroxyprogesterone acetate [PMID 20823114]; methotrexate [PMID 16598758, 22484375]; methylcobalamin [PMID 26989453]; methylmercury chloride [PMID 28001369]; paracetamol [PMID 21420995]; pirinixic acid [PMID 19710929]; progesterone [PMID 20864642]; quercetin [PMID 21632981]; tert-butyl hydroperoxide [PMID 27509014].
MTR is affected by thimerosal [PMID 14745455, 26989453, 27188386]; thymidine [PMID 16598758]; trichostatin A [PMID 24935251]; urethane [PMID 28818685]; valproic acid [PMID 24935251, 25979313]; wortmannin [PMID 14745455].
MTR is in a complex with G3BP1; RORA.